# The Inclusion Membrane Protein (IncA) Family (TC 9.B.159)

Transporter Classification Database family. Class 9: Incompletely Characterized Transport Systems; subclass 9.B: Putative transport proteins. 31 transport systems.

9.B.159.1.1  Inclusion membrane protein IncA of 585 aas and 4 TMSs in a 2 + 2 arrangement.
Example: IncA of Chlamydia trachomatis [Chlamydiae]
Protein: L0U954 - IncA protein - Chlamydia trachomatis F/SotonF3 - 4 TMS

9.B.159.1.2  Uncharacterized protein of 516 aas and 4 TMSs in a 2 + 2 TMS arrangement.
Example: UP of Chlamydia pecorum
Protein: WP_041538083.1 - hypothetical protein - Chlamydia pecorum - 4 TMS

9.B.159.1.3  Uncharacterized protein of 514 aas and 4 TMSs in a 2 + 2 TMS arrangement.
Example: UP of Chlamydia pneumoniae
Protein: CRI72704.1 - Uncharacterized protein CPn_0065/CP_0709/CPj0065/CpB0066 - Chlamydia pneumoniae - 3 TMS

9.B.159.2.1  IncA protein of 215 aas and 2 TMSs
Example: IncA of Chlamydia trachomatis [Chlamydiae]
Protein: M5D956 - Candidate inclusion membrane protein - Chlamydia trachomatis IU824 - 2 TMS

9.B.159.2.2  IncA of 129 aas and 2 TMSs.
Example: IncA of Chlamydia trachomatis [Chlamydiae]
Protein: O84225 - Putative uncharacterized protein - Chlamydia trachomatis (strain D/UW-3/Cx) - 2 TMS

9.B.159.2.3  IncA of 210 aas and 2 TMSs.
Example: IncA of Chlamydia muridarum [Chlamydiae]
Protein: Q9PKG6 - Uncharacterized protein - Chlamydia muridarum (strain MoPn / Nigg) - 2 TMS

9.B.159.3.1  IncA protein of 133 aas and 2 TMSs
Example: IncA protein of Chlamydia trachomatis [Chlamydiae]
Protein: D6YKC0 - Putative uncharacterized protein - Chlamydia trachomatis serovar G (strain G/11074) - 2 TMS

9.B.159.3.2  Uncharacterized Inc homolog of 138 aas and 2 TMSs.
Example: UP of Chlamydia muridarum
Protein: AAF39342.1 - hypothetical protein TC_0498 - Chlamydia muridarum str. Nigg - 2 TMS

9.B.159.4.1  IncA protein from Pfam of 223 aas
Example: IncA homologue of Chlamydophila abortus [Chlamyidiae]
Protein: Q5L6G1 - Putative serine rich exported protein - Chlamydophila abortus (strain S26/3) - 2 TMS

9.B.159.4.2  IncA of 258 aas and 2 TMSs
Example: IncA of Chlamydia pecorum [Chlamydiae]
Protein: U3NVA0 - Uncharacterized protein - Chlamydia pecorum PV3056/3 - 2 TMS

9.B.159.5.1  IncA homologue of 238 aas
Example: IncA homologue of Chlamydia muridarum [Chlamydia]
Protein: TC_RS02515 (Q9PKG9) - Uncharacterized protein - Chlamydia muridarum (strain MoPn / Nigg) - 2 TMS

9.B.159.5.2  IncA of 270 aas and 2 TMSs
Example: IncA of Chlamydia trachomatis [Chlamidiae]
Protein: Q9EU59 - Inclusion membrane protein - Chlamydia trachomatis - 2 TMS

9.B.159.6.1  IncA homologue from Pfam of 282 aas.
Example: IncA homologue of Chlamydophila psittaci [Chlamydiae]
Protein: Q45SI0 - Inclusion membrane protein A - Chlamydophila psittaci - 2 TMS

9.B.159.6.2  IncA of 366 aas and 2 TMSs.
Example: IncA of Chlamydophila abortus [Chlamydiae]
Protein: Q5L5X9 - Putative inner membrane protein - Chlamydophila abortus (strain DSM 27085 / S26/3) - 2 TMS

9.B.159.6.3  IncA of 397 aas and 2 TMSs
Example: IncA of Chlamydia pneumoniae [Chlamydiae]
Protein: Q7VQ68 - Putative uncharacterized protein - Chlamydia pneumoniae - 3 TMS

9.B.159.6.4  IncA of 811 aas and 2 TMSs.
Example: IncA of Chlamydia pneumoniae (Chlamydophila pneumoniae) [Chlamydiae]
Protein: Q9Z6K5 - Putative uncharacterized protein - Chlamydia pneumoniae - 2 TMS

9.B.159.6.5  IncA of 884 aas and 4 TMSs in a 2 + 2 arrangement where the two N-terminal repeats are very similar to each other.
Example: IncA of Chlmaydia (Chlamydophila) pneumoniae [Chlamydiae]
Protein: Q9JSK9 - Uncharacterized protein - Chlamydia pneumoniae - 4 TMS

9.B.159.6.6  IncA of 223 aas and 2 TMSs
Example: IncA of Chlamydia pneumophila [Chlamydiae]
Protein: Q9Z8V9 - Uncharacterized protein - Chlamydia pneumoniae - 2 TMS

9.B.159.7.1  IncA homologue of 373 aas.
Example: IncA homologue of Chlamydophila caviae [Chlamydiae]
Protein: Q821Z1 - Uncharacterized protein - Chlamydophila caviae (strain GPIC) - 2 TMS

9.B.159.7.2  IncA of 257 aas and 2 TMSs.
Example: IncA of Chlamydophila abortus [Chlamydiae]
Protein: Q5L582 - Putative TMH-family membrane protein - Chlamydophila abortus (strain DSM 27085 / S26/3) - 2 TMS

9.B.159.8.1  IncA homologue of 372 aas
Example: IncA homologue of Chlamydophila felis [Chlamydiae]
Protein: Q50FQ3 - Inclusion membrane protein A - Chlamydia trachomatis - 2 TMS

9.B.159.8.2  Uncharacterized protein of 278 aas and 2 TMSs.
Example: UP of Thermofilum sp. NZ13 (hot spring metagenome)
Protein: PLJ78502.1 - hypothetical protein B7L53_00715 - Thermofilum sp. NZ13

9.B.159.9.1  IncA homologue of 372 aas
Example: IncA homologue of Chlamydophila felis [Chlamydiae]
Protein: Q255Q0 - Uncharacterized protein - Chlamydophila felis (strain Fe/C-56) - 3 TMS

9.B.159.9.2  IncA homologue of 355 aas
Example: IncA homologue of Chlamydophila caviae [Chlamydiae]
Protein: Q821Y5 - Uncharacterized protein - Chlamydophila caviae (strain GPIC) - 3 TMS

9.B.159.9.3  IncA of 328 aas and 2 TMSs.
Example: IncA of Chlamydophila caviae [Chlamydiae]
Protein: Q821Y4 - Uncharacterized protein - Chlamydophila caviae (strain GPIC) - 2 TMS

9.B.159.9.4  IncA of 856 aas and 2 N-terminal TMSs.
Example: IncA of Chlamydophila felis [Chlamydiae]
Protein: Q255P9 - Myosin heavy chain form B - Chlamydophila felis (strain Fe/C-56) - 2 TMS

9.B.159.10.1  IncA homologue of 419 aas
Example: IncA homologue of Chlamydia pneumoniae [Chlamydia]
Protein: Q9Z8W9 - Mammalian coiled coil synaptonemal complex protein - Chlamydia pneumoniae - 2 TMS

9.B.159.11.1  IncA homologue from Pfam of 252 aas.
Example: IncA homologue of Chlamydophila caviae [Chlamyidiae]
Protein: Q821Z2 - Uncharacterized protein - Chlamydophila caviae (strain GPIC) - 2 TMS

9.B.159.11.2  TMH family membrane protein of 187 aas and 2 TMSs.
Example: TMH family protein of Chlamydia abortus
Protein: SFZ99617.1 - TMH family membrane protein - Chlamydia abortus - 2 TMS

9.B.159.12.1  IncA of 264 aas and 2 TMSs.
Example: IncA of Chlamydia trachomatis [Chlamydiae]
Protein: Q3KKM8 - Uncharacterized protein - Chlamydia trachomatis serovar A (strain HAR-13 / ATCC VR-571B) - 2 TMS

9.B.159.12.2  Uncharacterized protein of 215 aas and 2 TMSs.
Example: UP of Chlamydia muridarum
Protein: WP_010229795.1 - hypothetical protein - Chlamydia muridarum - 2 TMS